Tmem52b: innate immunity interactions
Curated in InnateDB. Organism: Mus musculus.

- Stat4 interacts with Tmem52b (transcriptional regulation; Tmem52b dna). chromatin immunoprecipitation array, CD4-positive helper T cell, PMID 19710469